Reaction: N-(5-Phospho-D-ribosyl)anthranilate + TrpF <-> Enzyme-ligand complex (SABIO-RK)

Thermotoga maritima: phosphoribosylanthranilate isomerase (EC 5.3.1.24), trpF (Q56320). Source: Two (betaalpha)(8)-barrel enzymes of histidine and tryptophan biosynthesis have similar reaction mechanisms and common strategies for protecting their labile substrates (PMID 12356303).
  - TrpF + N-(5-Phospho-D-ribosyl)anthranilate => Enzyme-ligand complex